Candidate Homo sapiens genes, from OCR of the figure and alias matching: MYC, BCL2, BAX
Candidate Mus musculus genes, from OCR of the figure and alias matching: Myc, Bcl2, Bax

Caption: Proposed model of CHK1 as a facilitator of transformation and drug target. a Lymphocytes rely on CHK1 function to control replication fidelity to avoid DNA damage. In response to oncogenic stress, e.g., the one caused by MYC, replication stress and subsequent DNA damage increase the dependence on CHK1 for successful transformation that, in this model, depends on additional genetic alterations (2nd hit). A reduced CHK1 expression level curtails the cell´s ability to effectively deal with oncogene-driven replication stress, leading to increased DNA damage and apoptosis rates, thereby delaying transformation. b CHK1 inhibitors induce cell death in Burkitt lymphoma and ALL cells by engaging the BCL2-regulated BAX/BAK-dependent apoptosis pathway, kick-started by yet to be defined BH3-only proteins. Cell fate in response to inhibitor treatment is fine-tuned by p53 status and intrinsic apoptosis thresholds, controlled by the BCL2 family. Impaired cell death, e.g., due to BCL2 overexpression can deviate the cellular response to p21-mediated cell death, and, potentially senescence, when p53 is functional. Yet, in the absence of p53, cell death and cell cycle incompetence facilitates polyploidy of cancer cells exposed to CHK1 inhibitors. This can drive the selection of complex aneuploidy karyotypes and treatment failure
Paper: Checkpoint kinase 1 is essential for normal B cell development and lymphomagenesis. Fabian Schuler, et al. Nat Commun. 2017;8:1697. PMC5700047, F8
Pathway figure: Proposed model of CHK1 as a facilitator of transformation and drug target
